IL17RC: pathway-derived functional interactions
Reactome functional interaction network. Organism: Homo sapiens.

- IL17RC is acted on by [activation, same complex, shared input] IL17RA.
- IL17RC is functionally linked, without direction, to [same complex, shared input] IL17A, IL17F.